AK7 (Homo sapiens): relations recorded in HumanCyc
Pathway Commons derived these pairs by rule from the database's reactions. Any PMIDs belong to those reactions, and may not test the pair.

AK7 catalyses a step that follows the step catalysed by AACS [PMID 10843999, 12623130]; AARS1; AARS2; ACSBG1; ACSBG2 [PMID 16868315, 17762044]; ACSF3 [PMID 21846720]; ACSL1 [PMID 1531127, 10548543, 15292367]; ACSL3 [PMID 1531127, 15292367]; ACSL6 [PMID 15655248]; ACSM1 [PMID 10434065, 11470804]; ACSM3; ACSM4; ACSM5; ACSM6; ACSS1; ACSS2 [PMID 10843999, 12623130]; ACSS3; ADPGK; ADPRM; ASNS [PMID 2564390, 2886907]; ASS1 [PMID 518841, 6766737]; BPNT1 [PMID 10224133]; BPNT2 [PMID 21549350]; CARS1; CARS2.
AK7 catalyses a step that follows the step catalysed by CTU1 [PMID 19151091]; CTU2 [PMID 19151091]; DARS1; DARS2; EARS2; ENPP1 [PMID 1315502]; ENPP3; ENTPD1 [PMID 8529670, 8955160]; ENTPD3; ENTPD8; EPRS1 [PMID 1556743, 1988429, 2227938, 3290852, 8188258]; FARS2; FARSA; FARSB; FHIT; GARS1; GPHN [PMID 11095995]; HARS1; HARS2; IARS1; IARS2; KARS1; LARS1; LARS2; MARS1.
AK7 catalyses a step that follows the step catalysed by MARS2; NADSYN1 [PMID 12547821]; NARS1; NARS2; NUDT5 [PMID 10567213, 10722730, 12717453]; NUDT9; PARS2; PPCS [PMID 11923312]; PRPS1 [PMID 8253776]; PRPS1L1; PRPS2 [PMID 8253776]; QARS1; RARS1; RARS2; SARS1; SARS2; SEPHS1 [PMID 6461656, 8811175]; SEPHS2; SLC27A2 [PMID 10198260, 11591435, 16357361, 16868315, 17495600, 17901542 and 1 more]; SLC27A4 [PMID 9, 2009, 10518211, 12856180, 15653672, 16357361 and 4 more]; SLC27A5 [PMID 16357361, 16868315, 17495600, 17901542]; TARS1; TARS2; TARS3; TKFC [PMID 4688871].
AK7 catalyses a step that follows the step catalysed by TPK1; TRPM2; VARS1; VARS2; WARS1; WARS2; YARS1; YARS2.
AK7 catalyses a step that precedes the step catalysed by ADPGK; ATP5F1A [PMID 12110673]; ATP5F1B [PMID 12110673]; ATP5F1C [PMID 12110673]; ATP5F1D [PMID 12110673]; ATP5F1E [PMID 12110673]; ATP5MC1 [PMID 12110673]; ATP5MC2 [PMID 12110673]; ATP5MC3 [PMID 12110673]; ATP5ME [PMID 12110673]; ATP5MF [PMID 12110673]; ATP5MG [PMID 12110673]; ATP5PB [PMID 12110673]; ATP5PD [PMID 12110673]; ATP5PF [PMID 12110673]; ATP5PO [PMID 12110673]; ATP6V0A1 [PMID 9572882, 9916796, 10888887, 18157129, 18632794, 19113919]; ATP6V0B [PMID 9572882, 9916796, 10888887, 18157129, 18632794, 19113919]; ATP6V0C [PMID 9572882, 9916796, 10888887, 18157129, 18632794, 19113919]; ATP6V0D1 [PMID 9572882, 9916796, 10888887, 18157129, 18632794, 19113919]; ATP6V0E1 [PMID 9572882, 9916796, 10888887, 18157129, 18632794, 19113919]; ATP6V1A [PMID 9572882, 9916796, 10888887, 18157129, 18632794, 19113919]; ATP6V1B2 [PMID 9572882, 9916796, 10888887, 18157129, 18632794, 19113919]; ATP6V1C1 [PMID 9572882, 9916796, 10888887, 18157129, 18632794, 19113919]; ATP6V1D [PMID 9572882, 9916796, 10888887, 18157129, 18632794, 19113919].
AK7 catalyses a step that precedes the step catalysed by ATP6V1E1 [PMID 9572882, 9916796, 10888887, 18157129, 18632794, 19113919]; ATP6V1F [PMID 9572882, 9916796, 10888887, 18157129, 18632794, 19113919]; ATP6V1G1 [PMID 9572882, 9916796, 10888887, 18157129, 18632794, 19113919]; ATP6V1H [PMID 9572882, 9916796, 10888887, 18157129, 18632794, 19113919]; ATPAF1 [PMID 12110673]; ATPAF2 [PMID 12110673]; MT-ATP6 [PMID 12110673]; MT-ATP8 [PMID 12110673]; PKLR [PMID 3126495]; PKM [PMID 1854723]; VPS9D1 [PMID 12110673].